MNXR97144: LL-diaminopimelate aminotransferase

Reaction: 2-oxoglutarate (MNXM1368744) + (2S,6S)-2,6-diaminopimelate (MNXM644) = H(+) (MNXM1) + (S)-2,3,4,5-tetrahydrodipicolinate (MNXM480) + L-glutamate (MNXM741173) + H2O (WATER)
Mass and charge balanced.
Compounds:
- 2-oxoglutarate (MNXM1368744; chebi:16810), C5H4O5, charge -2, SMILES O=C([O-])CCC(=O)C(=O)[O-]
- (2S,6S)-2,6-diaminopimelate (MNXM644; chebi:57609), C7H14N2O4, charge 0, SMILES [NH3+][C@@H](CCC[C@H]([NH3+])C(=O)[O-])C(=O)[O-]
- H(+) (MNXM1; mnx:PROTON), H, charge 1, SMILES [H+]
- (S)-2,3,4,5-tetrahydrodipicolinate (MNXM480; chebi:16845), C7H7NO4, charge -2, SMILES O=C([O-])C1=N[C@H](C(=O)[O-])CCC1
- L-glutamate (MNXM741173; chebi:29985), C5H8NO4, charge -1, SMILES [NH3+][C@@H](CCC(=O)[O-])C(=O)[O-]
- H2O (WATER; mnx:WATER), H2O, charge 0, SMILES [H]O[H]
EC numbers: 2.6.1.83 (LL-diaminopimelate aminotransferase)

The same reaction in each source database:
- BiGG DAPAT_h (LL-diaminopimelate aminotransferase): 2-Oxoglutarate + LL-2,6-Diaminoheptanedioate = L-Glutamate + H+ + H2O H2O + 2,3,4,5-Tetrahydrodipicolinate
- BiGG LDAPAT (LL-diaminopimelate aminotransferase): L-Glutamate + H+ + H2O H2O + 2,3,4,5-Tetrahydrodipicolinate = LL-2,6-Diaminoheptanedioate + 2-Oxoglutarate
- KEGG R07613 (LL-2,6-diaminoheptanedioate:2-oxoglutarate aminotransferase): LL-2,6-Diaminoheptanedioate + 2-Oxoglutarate <=> 2,3,4,5-Tetrahydrodipicolinate + L-Glutamate + H2O
- MetaCyc RXN-7737: L,L-diaminopimelate + 2-oxoglutarate <=> (S)-2,3,4,5-tetrahydrodipicolinate + L-glutamate + H2O + H+
- Rhea 23988: (2S,6S)-2,6-diaminopimelate + 2-oxoglutarate = (S)-2,3,4,5-tetrahydrodipicolinate + L-glutamate + H2O + H(+)
- SABIO-RK 12290: H2O + L-Glutamate + 2,3,4,5-Tetrahydrodipicolinate = 2-Oxoglutarate + LL-2,6-Diaminoheptanedioate
- ModelSEED rxn07441 (LL-2,6-diaminoheptanedioate:2-oxoglutarate aminotransferase; LL-DAP aminotransferase; LL-DAP-AT; LL-diaminopimelate aminotransferase; LL-diaminopimelate transaminase; R07613): 2-Oxoglutarate + LL-2,6-Diaminopimelate = H2O + L-Glutamate + H+ + tetrahydrodipicolinate
- ModelSEED rxn24414 (LL-DAP aminotransferase; LL-2,6-diaminoheptanedioate:2-oxoglutarate aminotransferase; LL-DAP-AT; LL-diaminopimelate aminotransferase; LL-diaminopimelate transaminase; RXN-7737.d): 2-Oxoglutarate + LL-2,6-Diaminopimelate = H2O + L-Glutamate + H+ + tetrahydrodipicolinate
- VMH 26DAPLLAT: 2-Oxoglutarate + LL-2,6-Diaminoheptanedioate => h + Water + 2,3,4,5-Tetrahydrodipicolinate + L-glutamate
- VMH 26DAPLLATi: h + Water + 2,3,4,5-Tetrahydrodipicolinate + L-glutamate => 2-Oxoglutarate + LL-2,6-Diaminoheptanedioate
